4,5-dihydroxy-4,5-dihydrobenzo(a)pyrene
Mus musculus, Comparative Toxicogenomics Database, MeSH C015813

Interactions in context:
- [CYP1A1 protein results in increased metabolism of Benzo(a)pyrene] which results in increased abundance of 4,5-dihydroxy-4,5-dihydrobenzo(a)pyrene (PMID 2154339, 24530354)
